Anaphylaxis: Focus on Transcription Factor Activity
Anaphylaxis: Focus on Transcription Factor Activity. Yanru Guo, et al. Int J Mol Sci. 2021 May;22(9):4935. PMC8124588, F1

GATA, STAT, and MITF family in anaphylaxis. (A) GATA family plays a central role in mast cell activity. GATA2 is key for mast cell activity. FcεRIα, FcεRIβ, and KIT expression is regulated by GATA2, while FcεRIα is also controlled by GATA1 [,]. GATA1 regulates Il-4 production in basophils []. GATA1 and GATA2 regulate tryptases (including mTMT, mMCP6, and mMCP7). Furthermore, GATA2 regulates histamine and proteases (Cpa3, Mcpt4, Mcpt8, Cma1) synthesis [,]. GATA3 defines a Tfh13 population involved in anaphylactic IgE production []. (B) STAT family is downstream of key receptors and controls mast cell activity. STAT3 increases IgE-dependent degranulation in a canonical and non-canonical pathways increasing ATP production in mitochondria []. STAT5 is downstream of KIT D816V in mastocytosis, it increases cell survival, degranulation, leukotriene synthesis and stabilizes IL-13, IL-4, and TNFα mRNA [,]. Thymic stromal lymphopoietin (TSLP) binding to MRGPRX2 increases STAT5 activity []. (C) IgE-LysRS-MITF axis in anaphylaxis. MITF is downstream of KIT and IgE signaling [,]. MITF and KIT are reciprocally regulated [,]. Upon IgE-Ag, LysRS is phosphorylated by the MAP kinase pathway and translocated into the nucleus. LysRS activity in the nucleus dissociated MITF–HINT complex, inducing MITF transcriptional activities []. TFE3 is important for IgE–dependent pathway anaphylaxis by regulating FcεRI and KIT receptor expression []. TFEB is a master transcription factor for mast cell granule [,].

Text mining of the figure suggests these Homo sapiens genes: KIT, GATA3, GATA1, GATA2, STAT3, TSLP, MRGPRX2, MITF, TFE3, TFEB
Text mining of the figure suggests these Mus musculus genes: Kit, mc, Gata3, Gata1, Gata2, Stat3, Tslp, Mrgprx2, Mitf, Tfe3, Tfeb
